Automatic matches of the figure's words to Homo sapiens gene names (unchecked): NLRP3, THRB, PPARA, FGF19, S1PR2, MTOR, CYP7A1

Caption: A variety of drug targets exert therapeutic effects on MASH by modulating key signaling pathways. In terms of lipid metabolism regulation, FXR agonists induce FGF19 production, which, in turn, activates the FGFR4/β-Klotho complex primarily via the ERK1/2 pathway and ultimately inhibits CYP7A1 transcriptional activity. ATGL and Elafibranor also downregulate CYP7A1 expression by activating PPARα receptors. These mechanisms work together to reduce hepatic lipid deposition. In addition, GSK233072 alleviates lipid accumulation by blocking the bile acid transporter ASBT. YTP reduces lipid accumulation in the liver by altering intestinal microbial function and enhancing BSH activity. At the inflammatory regulatory level, the bile acid receptors TGR5 and FXR both inhibit the activation of the inflammatory body NLRP3, thereby alleviating the inflammatory response. For example, INT-777, as an agonist of TGR5, achieves anti-inflammatory effects by inhibiting NF-kB signaling. TGR5 activation also promotes GLP-1 secretion and enhances insulin sensitivity, as shown by RDX8940. FXR activation inhibits the expression of the profibrotic factor TGF-β1 in liver fibrosis, while S1PR2 inhibitors mitigate fibrosis by targeting S1PR2 receptors and inhibiting downstream PI3K/AKT/mTOR signaling pathways. In terms of energy metabolism enhancement, Resmetirom, as a THR-β selective agonist, promotes mitochondrial autophagy and enhances mitochondrial biosynthesis, thereby optimizing energy metabolism efficiency. These drugs show good potential in MASH therapy by synergistically improving liver–gut axis function and comprehensively regulating liver inflammation and lipid metabolism homeostasis. This mechanism of action not only exploits the metabolic properties of intestinal flora but also promotes the repair of liver tissue and inhibits the damage process by intervening in specific molecular signaling networks. Arrow: This means that TGR5 promotes GLP-1 secretion, which increases insulin sensitivity
Paper: Multifaceted Interactions Between Bile Acids, Their Receptors, and MASH: From Molecular Mechanisms to Clinical Therapeutics. Xuan Tang, et al. Molecules. 2025 Aug;30(15). PMC12348650, F2
Pathway figure: Variety of drug targets exert therapeutic effects on MASH by modulating key signaling pathways
